Monoglucosyloxyoctadecenoic acid in an organism that the file does not name
Subsystem of OptFlux repository model iMA871, a genome-scale metabolic model of an organism that the file does not name. It holds 1 reaction.

reaction | equation | compartment | EC | gene rule | PMID
999: lipid galactosyltransferase | H2O_H2O + UDP-glucose_C15H24N2O17P2 + Octadecenoyl-CoA_C39H68N7O17P3S <-> Monoglucosyloxyoctadecenoic acid + UDP_C9H14N2O12P2 + Coenzyme A_C21H36N7O16P3S | cytoplasm | 2.4.1.- | - | -